Pathway figure: Sinalization cascade for genesis of medulloblastoma
Paper: Adult hemispheric cerebellar medulloblastoma. Felipe de Oliveira, et al. Surg Neurol Int. 2018;9:34. PMC5838831, F4
Text mining of the figure suggests these Homo sapiens genes: SHH, CTNNB1, MB

Caption: Scheme represents sinalization cascade for genesis of MB. Mutations in the genes that code for SHH signaling pathway receptors or downstream inhibitors may lead to hyperstimulation of the pathway, resulting in accumulation of oncogenic transcription factor GLI 1/2, activation of N-Myc and cellular deregulated proliferation. Mutations in genes that codify β-Catenin, results in accumulation of cytosolic β-catenin, activation of C-Myc and oncogenesis
